Pathway: Chemokines PDAC
Organism: Homo sapiens
SIGNOR pathway: SIGNOR-OKIP

Causal relations, from stimulus to outcome:
CSF2 (Granulocyte-macrophage colony-stimulating factor) [extracellular] up-regulates CSF2RA [extracellular] by binding.
  Evidence (PMID 10572088; Homo sapiens): We have determined the nmr structure of a ligand-binding domain of the granulocyte colony-stimulating factor (g-csf) receptor comparisons between the spectra of the 15n-labelled domain with and without g-csf indicate that the major ligand-recognition site is on the fg loop just upstream of the wsxws sequence.

IL6 (Interleukin-6) [extracellular] up-regulates Inflammation (phenotype) (indirect).
  Evidence (PMID 18231581; Homo sapiens): Induction and over-production of proinflammatory cytokines and chemokines, such as IL-6, IL-8, TNF-a and INF-c, were considered to be main mediators in the pathogenesis of SARS

CXCL1 (Growth-regulated alpha protein) [extracellular] up-regulates the activity of CXCR2 [receptor] by binding.
  Evidence (PMID 38309677; Homo sapiens): CXCL1 produces cellular chemotactic activity by binding to the CXC chemokine receptor 2 (CXCR2). In PC, this chemokine has been associated with a variety of carcinogenic mechanisms, including oncogene-induced senescence (OIS), angiogenesis, cancer metastasis, and immunosuppressive microenvironments

CXCL1 [extracellular] up-regulates Neutrophil_activation (phenotype) (indirect).
  Evidence (PMID 35022267; Homo sapiens, neutrophil): Chemotherapy-induced infiltration of neutrophils promotes pancreatic cancer metastasis via Gas6/AXL signalling axis. neutrophils are recruited to the metastatic liver via CXCL1 and 2 secretion by metastatic tumour cells. These neutrophils express growth arrest specific 6 (Gas6) which leads to AXL receptor activation on tumour cells enabling their regrowth.Taken together, these results show that the neutrophil attracting cytokines Cxcl1 and 2 are highly expressed in metastatic livers in response to gemcitabine withdrawal and this favours CXCR2-dependent recruitment of neutrophils at the hepatic metastatic site.

CXCL8 (Interleukin-8) [extracellular] up-regulates CXCR1 [receptor] by binding.
  Evidence (PMID 11350788; Homo sapiens): Il-8 activates both the cxcr1 and the cxcr2 on microvascular endothelial cells, using different signal transduction cascades.

CXCL8 [extracellular] up-regulates Inflammation (phenotype) (indirect).
  Evidence (PMID 18231581; Homo sapiens): Induction and over-production of proinflammatory cytokines and chemokines, such as IL-6, IL-8, TNF-a and INF-c, were considered to be main mediators in the pathogenesis of SARS

CXCL8 [extracellular] up-regulates Angiogenesis (phenotype) (indirect).
  Evidence (PMID 17326328): More than a dozen different proteins have been identified as angiogenic activators, including vascular endothelial growth factor (VEGF), basic fibroblast growth factor (bFGF), angiogenin, transforming growth factor (TGF)-α, TGF-β, tumor necrosis factor (TNF)-α, platelet-derived endothelial growth factor, granulocyte colony-stimulating factor, placental growth factor, interleukin-8, hepatocyte growth factor, and epidermal growth factor

CXCL8 [extracellular] up-regulates CXCR2 [receptor] by binding.
  Evidence (PMID 11350788; Homo sapiens): Il-8 activates both the cxcr1 and the cxcr2 on microvascular endothelial cells, using different signal transduction cascades.

CCL5 (C-C motif chemokine 5) [extracellular] up-regulates Metastasis (phenotype) (indirect).
  Evidence (PMID 38339310; Homo sapiens, pancreatic cancer cell): This suggests CCL5 not only remodels the PDAC TME to benefit tumor cells, but can also enhance the tumor cell's metastatic potential.

CCL5 [extracellular] up-regulates the activity of CCR5 [receptor] by binding.
  Evidence (PMID 38339310; Homo sapiens, pancreatic cancer cell): CCL5, also known RANTES (regulated on activation, normal T cell expressed and secreted), is a potent chemoattractant for a variety of leukocytes, including T cells, mono- cytes, NK cells, and basophils, signaling via the CCR1, CCR3, and CCR5 cell surface receptors [59]. Among these receptors, CCL5 has the highest affinity for CCR5.

MMP9 (Matrix metalloproteinase-9) [extracellular] up-regulates Cellular_extravasation (phenotype) (indirect).
  Evidence (PMID 38339310; Homo sapiens, pancreatic cancer cell): Given that MMP-9 is able to degrade the ECM, which is an essential step in tumor cell extravasation and metastasis, and it is highly expressed in PDAC, CXCL12 may be playing a similar role in upregulating MMPs in PDAC

CSF2RA (Granulocyte-macrophage colony-stimulating factor receptor subunit alpha) [extracellular] up-regulates the activity of JAK2 by binding.
  Evidence (PMID 8977526; Homo sapiens): JAK2 is a primary kinase regulating all the known activities of GM-CSF. JAK2 mediates GM-CSF induced c-fos activation through receptor phosphorylation and Shc/PTP 1D activation.

AXL (Tyrosine-protein kinase receptor UFO) [extracellular] up-regulates Metastasis (phenotype) (indirect).
  Evidence (PMID 35022267; Homo sapiens): Gas6 and its main receptor AXL are overexpressed in pancreatic cancer and their expression correlates with poor prognosis.Gas6/AXL signalling in cancer cells is associated with tumour cell proliferation, epithelial mesenchymal transition and metastases.

AXL [extracellular] up-regulates the activity of Epithelial-mesenchymal_transition (phenotype) by binding.
  Evidence (PMID 35022267; Homo sapiens, neutrophil): Gas6 and its main receptor AXL are overexpressed in pancreatic cancer and their expression correlates with poor prognosis.Gas6/AXL signalling in cancer cells is associated with tumour cell proliferation, epithelial mesenchymal transition and metastases.

CXCL12 (Stromal cell-derived factor 1) [extracellular] up-regulates CXCR4 [receptor] by binding.
  Evidence (PMID 11859124; Homo sapiens): To study the role of the sdf-1/cxcr4-chemokine/receptor system as a regulator of vertebrate development, we isolated and characterized a cdna encoding sdf-1 of the lower vertebrate xenopus laevis (xsdf-1). Recombinant xsdf-1 was produced in insect cells, purified, and functionally characterized. Although xsdf-1 is only 64-66% identical with its mammalian counterparts, it is indistinguishable from human (h)sdf-1alpha in terms of activating both x. laevis cxcr4 and hcxcr4. Thus, both xsdf-1 and hsdf-1alpha promoted cxcr4-mediated activation of heterotrimeric g(i2) in a cell-free system and induced release of intracellular calcium ions in and chemotaxis of intact lymphoblastic cells.

CCL20 (C-C motif chemokine 20) [extracellular] up-regulates the activity of CCR6 [receptor] by binding.
  Evidence (PMID 11035086; Homo sapiens, T-lymphocyte, dendritic cell): Liver and activation-regulated chemokine (LARC), also designated macrophage inflammatory protein-3alpha (MIP-3alpha), Exodus, or CCL20, is a C-C chemokine that attracts immature dendritic cells and memory T lymphocytes, both expressing CCR6. LARC/MIP-3α is exerting its activity through binding to CCR6 (11, 12, 18, 19, 20), which is not shared by any other known chemokine. CCR6 is found to be expressed on immature dendritic cells and memory T lymphocytes as well as on B lymphocytes, in various lymphoid organs, and in pancreas

DDR1 (Epithelial discoidin domain-containing receptor 1) [extracellular] increases the expression of CXCL5 by transcriptional regulation (indirect).
  Evidence (PMID 34237033; Homo sapiens, MDA-Panc-28 cell): We demonstrate that collagen-induced DDR1 activation in cancer cells is a major stimulus for CXCL5 production, resulting in the recruitment of tumor-associated neutrophils (TANs), the formation of neutrophil extracellular traps (NETs), and subsequent cancer cell invasion and metastasis.

GAS6 (Growth arrest-specific protein 6) [extracellular] up-regulates the activity of AXL [extracellular] by binding.
  Evidence (PMID 35022267; Homo sapiens, neutrophil): Chemotherapy-induced infiltration of neutrophils promotes pancreatic cancer metastasis via Gas6/AXL signalling axis. neutrophils are recruited to the metastatic liver via CXCL1 and 2 secretion by metastatic tumour cells. These neutrophils express growth arrest specific 6 (Gas6) which leads to AXL receptor activation on tumour cells enabling their regrowth.Taken together, these results show that the neutrophil attracting cytokines Cxcl1 and 2 are highly expressed in metastatic livers in response to gemcitabine withdrawal and this favours CXCR2-dependent recruitment of neutrophils at the hepatic metastatic site.

CXCL2 (C-X-C motif chemokine 2) up-regulates the activity of CXCR2 [receptor] by binding.
  Evidence (PMID 38309677; Homo sapiens): CXCL2/3, also known as macrophage inflammatory protein-2α/2β (MIP-2α/MIP-2β), share the same receptor CXCR2 with CXCL1 and are able to activate neutrophils effectively

CXCL2 up-regulates Neutrophil_activation (phenotype) (indirect).
  Evidence (PMID 35022267; Homo sapiens, neutrophil): Chemotherapy-induced infiltration of neutrophils promotes pancreatic cancer metastasis via Gas6/AXL signalling axis. neutrophils are recruited to the metastatic liver via CXCL1 and 2 secretion by metastatic tumour cells. These neutrophils express growth arrest specific 6 (Gas6) which leads to AXL receptor activation on tumour cells enabling their regrowth.Taken together, these results show that the neutrophil attracting cytokines Cxcl1 and 2 are highly expressed in metastatic livers in response to gemcitabine withdrawal and this favours CXCR2-dependent recruitment of neutrophils at the hepatic metastatic site.

CXCL3 (C-X-C motif chemokine 3) up-regulates the activity of CXCR2 [receptor] by binding.
  Evidence (PMID 38309677; Homo sapiens): CXCL2/3, also known as macrophage inflammatory protein-2α/2β (MIP-2α/MIP-2β), share the same receptor CXCR2 with CXCL1 and are able to activate neutrophils effectively

FOXP3 (Forkhead box protein P3) [nuclear factor] increases the expression of CCL5 [extracellular] by transcriptional regulation.
  Evidence (PMID 38339310; Homo sapiens, pancreatic cancer cell): Given its role as a potent chemoattractant for T cells, CCL5 can be utilized to attract Tregs to malignant epithelial cells. Wang et al. demonstrated that Forkheadbox protein 3 (FOXP3), a key transcription factor for Tregs, was highly ex- pressed in pancreatic cancer cell lines, which, in turn, upregulated CCL5 expression

FOXP3 [nuclear factor] increases the expression of CD274 [extracellular] by transcriptional regulation.
  Evidence (PMID 38339310; Homo sapiens, pancreatic cancer cell): FOXP3 expression additionally increased programmed death ligand 1 (PD-L1) expression, which, when inhibited with CCL5, decreased the tumor burden and Treg infiltration in orthotopic murine, Pan-02 PDAC tumors

NfKb-p65/p50 (complex: NFKB1, RELA) [nuclear factor] increases the expression of CCL20 [extracellular] by transcriptional regulation.
  Evidence (PMID 31561620; Homo sapiens, pancreatic cancer cell): CCL20 is a NF-κB target gene in PDAC cells.

NfKb-p65/p50 (complex) [nuclear factor] increases the expression of CXCL8 [extracellular] by transcriptional regulation (indirect).
  Evidence (PMID 19185596; Homo sapiens): S protein is a ligand for human TLR2. S protein utilizes toll-like receptor 2(TLR 2) to increase IL-8 production.Our results show that SARS S protein in a soluble form increased IL-8 production through hTLR2 ligand interaction. we have provided evidence that S protein induces IL-8 in PBMC in vitro and in THP-1 cells. The ability of S protein to increase IL-8 mRNA was mediated by activation of NF-κB possibly via TLR2 ligand and could be inhibited by the NF-κB inhibitor TPCK. The ability to detect elevated NF-κB transcription factor activity in the nucleus in response to S protein suggests that this most likely occurs by the mechanism of induction. Moreover increased secretion of IL-8 and IL-6 cytokines indicated that levels of proinflammatory mediators could be enhanced by S protein interaction with monocyte macrophages and could stimulate NK, neutrophil and monocyte migration to the site of infection.

CCR6 (C-C chemokine receptor type 6) [receptor] up-regulates M2_polarization (phenotype) [extracellular] (indirect).
  Evidence (PMID 37398643; Homo sapiens, pancreatic cancer cell): Senescent tumor cells acquire SASP with enhanced secretion of CCL20, acting on CCR6 receptors of precursor macrophages to favor the immunocompromised M2 phenotype.

CCR6 [receptor] up-regulates the activity of MMP9 [extracellular].
  Evidence (PMID 15652956; Homo sapiens, pancreatic cancer cell): We hypothesized that MIP-3alpha promotes pancreatic cancer invasion through the up-regulation of MMP-9, a Type 4 collagenase.

CXCR4 (C-X-C chemokine receptor type 4) [receptor] up-regulates Angiogenesis (phenotype) (indirect).
  Evidence (PMID 19584257; Homo sapiens, SUM-102PT cell): However, we show that soluble factors secreted by SUM102 breast cancer cells stimulated the expression of MMP-1 and CXCR4 in HMFs. As a result, these stromal cells acquired an invasive and migratory phenotype

JAK2 (Tyrosine-protein kinase JAK2) up-regulates STAT5A [nuclear factor] by phosphorylation at Tyr694 (LAKAVDGyVKPQIKQ).
  Evidence (PMID 9575217; Saccharomyces cerevisiae): Our mutational analysis suggests that the Stat5 SH2 domain is essential for the interaction with Jak2 and that the kinase domain of Jak2 is sufficient for Jak2-Stat5 interaction. Therefore, the Jak kinase domain may be all that is needed to cause Stat phosphorylation in situations where receptor docking is dispensable. [...] Most obviously, mutation of Tyr694 (Stat5a) or Tyr699 (Stat5b) to phenylalanine abolishes phosphorylation

CXCL5 (C-X-C motif chemokine 5) up-regulates the activity of CXCR2 [receptor] by binding.
  Evidence (PMID 38339310; Homo sapiens, pancreatic cancer cell): CXCL5 is another ELR+ CXC chemokine and, thus, also potently attracts neutrophils. Just like CXCL1, CXCL5 also signals through CXCR2, explaining why, often, CXCL5 and CXCL1 are seen to function in parallel in PDAC. CXCL5 was increased in human pancreatic tissue compared to the normal pancreas, and the knockdown of CXCL5 in pancreatic cancer cell lines reduced the proliferation and migration ability of cells

CXCL5 up-regulates Neutrophil_activation (phenotype) (indirect).
  Evidence (PMID 34237033; Homo sapiens, neutrophil): We demonstrate that collagen-induced DDR1 activation in cancer cells is a major stimulus for CXCL5 production, resulting in the recruitment of tumor-associated neutrophils (TANs), the formation of neutrophil extracellular traps (NETs), and subsequent cancer cell invasion and metastasis.

CXCL5 up-regulates Metastasis (phenotype) (indirect).
  Evidence (PMID 34237033; Homo sapiens, pancreatic cancer cell): We demonstrate that collagen-induced DDR1 activation in cancer cells is a major stimulus for CXCL5 production, resulting in the recruitment of tumor-associated neutrophils (TANs), the formation of neutrophil extracellular traps (NETs), and subsequent cancer cell invasion and metastasis.

Neutrophil_activation (phenotype) up-regulates GAS6 [extracellular] (indirect).
  Evidence (PMID 35022267; Homo sapiens, neutrophil): Chemotherapy-induced infiltration of neutrophils promotes pancreatic cancer metastasis via Gas6/AXL signalling axis. neutrophils are recruited to the metastatic liver via CXCL1 and 2 secretion by metastatic tumour cells. These neutrophils express growth arrest specific 6 (Gas6) which leads to AXL receptor activation on tumour cells enabling their regrowth.Taken together, these results show that the neutrophil attracting cytokines Cxcl1 and 2 are highly expressed in metastatic livers in response to gemcitabine withdrawal and this favours CXCR2-dependent recruitment of neutrophils at the hepatic metastatic site.

STAT5A (Signal transducer and activator of transcription 5A) [nuclear factor] up-regulates M1_polarization (phenotype) [extracellular] (indirect).
  Evidence (PMID 22025054; Homo sapiens): The activation of receptors for both GM-CSF and IFN-g stimulates the Jak kinaseSTAT transcription factor pathway, and an ISRE in the Irf5 promoter can bind STAT1 and STAT2, which suggests a possible mechanism for IRF5 expression induced by GM-CSF and IFN-g. Consequently, high expression of IRF5 results in polarization of the macrophage phenotype toward M1.

Genes: AXL, CCL20, CCL5, CCR5, CCR6, CD274, CSF2, CSF2RA, CXCL1, CXCL12, CXCL2, CXCL3, CXCL5, CXCL8, CXCR1, CXCR2, CXCR4, DDR1, FOXP3, GAS6, IL6, JAK2, MMP9, NFKB1, RELA, STAT5A